MBD3: innate immunity interactions
Curated in InnateDB. Organism: Homo sapiens.

- BCL11B physically interacts with MBD3 (physical interaction). coimmunoprecipitation, T cell, T-lymphocyte cell line, PMID 16091750; pull down, PMID 16091750
- MBD3 physically interacts with MBD2 (physical interaction). gst pull down, kidney cell line, PMID 15701600; two hybrid, PMID 15701600; pull down, PMID 15701600; two hybrid, PMID 15456747; two hybrid, PMID 10947852; pull down, PMID 10444591
- MBD3 physically interacts with MBD3L2 (physical interaction). two hybrid, PMID 15701600; gst pull down, kidney cell line, PMID 15701600; pull down, PMID 15701600
- ZNF219 interacts with MBD3 (physical association). anti tag coimmunoprecipitation, epithelial cell, embryonic kidney cell line, PMID 26186194